Pathway: selenocysteinyl-tRNA(Sec) biosynthesis
Organism: Salmonella enteritidis PT4 (strain P125109)

Class: Aminoacyl-tRNA biosynthesis

Sub-pathway: L-seryl-tRNA(Sec) from L-serine and tRNA(Sec)
Step 1 of 1: Serine--tRNA ligase, gene serS (SEN0868), UniProt B5QYP4, EC 6.1.1.11
  tRNA(Ser) + L-serine + ATP = L-seryl-tRNA(Ser) + AMP + diphosphate + H(+) [RHEA:12292]
  tRNA(Sec) + L-serine + ATP = L-seryl-tRNA(Sec) + AMP + diphosphate + H(+) [RHEA:42580]
  Location: Cytoplasm
  Evidence for the pathway: by sequence model

Sub-pathway: selenocysteinyl-tRNA(Sec) from L-seryl-tRNA(Sec) (bacterial route)
Step 1 of 1: L-seryl-tRNA(Sec) selenium transferase, gene selA (SEN3505), UniProt B5R5B6, EC 2.9.1.1
  L-seryl-tRNA(Sec) + selenophosphate + H(+) = L-selenocysteinyl-tRNA(Sec) + phosphate [RHEA:22728]
  Cofactors: pyridoxal 5'-phosphate
  Location: Cytoplasm
  Evidence for the pathway: by sequence model
